FK506 binding protein 9 (gene FKBP9, UniProt A1L517, BMDBP02735)

Organism: Bos taurus
Type: enzyme
General function: Posttranslational modification, protein turnover, chaperones

Associated metabolites:
Calcium